Organism: Homo sapiens
Assembly: Heterotetramer

Components:
- GRIK1 (Glutamate receptor ionotropic, kainate 1, UniProt P39086), 3 copies
- GRIK5 (Glutamate receptor ionotropic, kainate 5, UniProt Q16478), 2 copies

Evidence: biological system reconstruction evidence based on orthology evidence used in manual assertion (ECO:0005544)
References: PMID 34706237

Complex: GLUK1-GLUK5 glutamate ionotropic kainate-type receptor complex
Complex Portal accession: CPX-8522
Also called: GRIK1/5 receptor complex; GluK1/K5 receptor complex; KAR receptor complex; Glutamate receptor complex

An ionotropic glutamate receptor which localizes either post-synaptically to drive synaptic depolarization or pre-synaptically to regulate neurotransmitter release. Belonging to the kainate-type glutamate receptors (KARs) sub-family, GluKs are ligand-gated cation channels activated by the neurotransmitter l-glutamate. GluKs play complex roles in neural development and CNS function.

Properties: Binding to L-glutamate results in a conformational change which leads to the opening of the cation channel. This causes the conversion of a chemical signal into an electrical impulse and an influx of calcium and sodium ions, leading to membrane depolarization. The receptor then desensitizes rapidly and enters a transient inactive state, characterized by the presence of the bound agonist. GlLUK4 and GLUK5 are obligate heterotetramers which require GluKs 1-3 to reach the neuronal surface. GLUK1-GLUK5 tetramers may form in stoichiometric combinations of 2:2 or 3:1.

Gene Ontology: kainate selective glutamate receptor complex (GO:0032983); glutamatergic synapse (GO:0098978); glutamate binding (GO:0016595); glutamate receptor signaling pathway (GO:0007215); kainate selective glutamate receptor activity (GO:0015277)